Diagrams of a hypothesized extreme resistance pathway and its possible relationship to the hypersensitive response
Extreme Resistance to Viruses in Potato and Soybean. Brian T. Ross, et al. Front Plant Sci. 2021;12:658981. PMC8056081, F2

Diagrams of a hypothesized extreme resistance pathway and its possible relationship to the hypersensitive response. Experimental evidence to date indicates that the proteins highlighted in these diagrams are important for antiviral defenses mechanisms, including extreme resistance (A) and the hypersensitive response (HR; B). These two pathways may share specific protein components and/or activation mechanisms, and therefore, may be thought of as a continuum of antiviral response rather than two distinct pathways. The conserved mechanisms of the extreme resistance response remain largely unknown, although this review (and others; ) have noted some unifying themes. (A) The extreme resistance response depends on NLR activation and recognition of a pathogen-produced effector protein. The activated NLR may then translocate to the nucleus, where it could form a complex with transcription factor(s), resulting in either the activation of defense responses by binding to DNA and promoting transcription of defense genes or by preventing DNA binding of transcription factors that repress defense gene expression. Immune signaling through EDS1/PAD4/SAG101 proteins and resulting complexes likely also plays a role in initiating immune responses, but the mechanisms are not understood. Activation of extreme resistance defense pathways results in translational arrest increased abscisic acid (ABA) signaling, which allows for callose deposition at plasmodesmata, increased expression of components of the RNA interference (RNAi) pathway, and likely other forms of hormonal signaling. (B) The relationship between extreme resistance and the HR is not well understood. The timing of the pathogen recognition event by the host may play a role in determining the phenotype of the resulting resistance response. Delayed recognition of the pathogen could allow for more production or secretion of pathogen-derived proteins, many of which are involved in disabling host immune responses, including preventing callose deposition, which is a key aspect of extreme resistance. Eventual recognition of many pathogen proteins could lead to the oligomerization of activated NLR complexes and the formation of resistome pore-like structures in the cell wall, which may play a role in HR ().

Automatic matches of the figure's words to Homo sapiens gene names (unchecked): AGO4, NRG1, SAG, TF
